A drug

Properties:
* Formula: C21H26N2O5S. C7H8O3S
* Exact mass: 590.1757
* Mol weight: 590.71

Efficacy:
* Antineoplastic, Androgen biosynthesis inhibitor

Targets:
* CYP11A1

Pathways of the targets:
* Steroid hormone biosynthesis (hsa00140)
* Aldosterone synthesis and secretion (hsa04925)

This drug is Opevesostat tosylate (USAN).
KEGG drug D13111

Classification:
* Target-based classification of drugs > Enzymes > Oxidoreductases (EC1) > Cytochrome P450 > CYP11A1

Comment:
* Chemical structure group: DG03343

Cross-references:
* CAS: 2832831-08-8
* PubChem: 508750781
